SEMA3F (Homo sapiens): relations recorded in Comparative Toxicogenomics Database
Pathway Commons computed the links between genes from records about chemicals. Many just mean that two genes share a chemical or a treatment in the cited papers.

SEMA3F has its expression controlled by ESR2 [PMID 19059307].
SEMA3F is affected by (-)-citrinin [PMID 36460223]; 17beta-estradiol [PMID 20404318]; 2,2',5,5'-tetrachlorobiphenyl [PMID 36804509]; Aflatoxin B2 alpha [PMID 30157460]; CGP 52608 [PMID 28238834]; Delta(9)-tetrahydrocannabinol [PMID 29691375]; Lactic Acid [PMID 30851411]; Resveratrol [PMID 23557933]; acrolein [PMID 32699268]; acrylamide [PMID 32763439]; aflatoxin B1 [PMID 20106945, 21641981]; alpha-pinene [PMID 32699268]; aristolochic acid A [PMID 33212167]; belinostat [PMID 27188386]; benzo[a]pyrene [PMID 27901495, 30157460]; benzo[e]pyrene [PMID 30157460]; calcitriol [PMID 16002434, 21933904]; cannabidiol [PMID 27918106]; cisplatin [PMID 27392435]; clothianidin [PMID 31626844]; cobalt dichloride [PMID 19320972]; coumarin [PMID 35688186]; cyclosporin A [PMID 25562108, 27989131]; leflunomide [PMID 28988120]; methapyrilene [PMID 30157460].
SEMA3F is affected by methylarsonous acid [PMID 23487506]; mifepristone [PMID 21933904]; niclosamide [PMID 36318118]; ozone [PMID 32699268]; paracetamol [PMID 22230336, 29067470]; perfluorooctanoic acid [PMID 36326898]; potassium chromate [PMID 22714537]; progesterone [PMID 21933904]; quercetin [PMID 21632981]; raloxifene hydrochloride [PMID 19059307]; sodium arsenite [PMID 28589171]; sunitinib [PMID 31533062]; tamoxifen [PMID 19059307]; telmisartan [PMID 21933904]; thimerosal [PMID 27188386]; trichostatin A [PMID 27188386]; triclosan [PMID 30510588]; urethane [PMID 28818685]; valproic acid [PMID 25979313, 29154799]; volatile organic compound [PMID 32699268]; vorinostat [PMID 27188386].
SEMA3F is in a complex with RORA.